Organism: Sulfolobus acidocaldarius (strain ATCC 33909 / DSM 639 / JCM 8929 / NBRC 15157 / NCIMB 11770)

Sub-pathway: L-tryptophan from chorismate
Step 2 of 5: Anthranilate phosphoribosyltransferase, gene trpD (Saci_1423), UniProt Q4J8X7, EC 2.4.2.18
  N-(5-phospho-beta-D-ribosyl)anthranilate + diphosphate = 5-phospho-alpha-D-ribose 1-diphosphate + anthranilate [RHEA:11768]
  Cofactors: Mg(2+)
  Function: Catalyzes the transfer of the phosphoribosyl group of 5-phosphorylribose-1-pyrophosphate (PRPP) to anthranilate to yield N-(5'-phosphoribosyl)-anthranilate (PRA).
  Evidence for the pathway: by sequence model
Step 3 of 5: N-(5'-phosphoribosyl)anthranilate isomerase, gene trpF (Saci_1424), UniProt Q4J8X6, EC 5.3.1.24
  N-(5-phospho-beta-D-ribosyl)anthranilate = 1-(2-carboxyphenylamino)-1-deoxy-D-ribulose 5-phosphate [RHEA:21540]
  Evidence for the pathway: by sequence model
Step 4 of 5: Indole-3-glycerol phosphate synthase, gene trpC (Saci_1427), UniProt Q4J8X3, EC 4.1.1.48
  1-(2-carboxyphenylamino)-1-deoxy-D-ribulose 5-phosphate + H(+) = (1S,2R)-1-C-(indol-3-yl)glycerol 3-phosphate + CO2 + H2O [RHEA:23476]
  Evidence for the pathway: by sequence model
Step 5 of 5: Tryptophan synthase alpha chain, gene trpA (Saci_1422), UniProt Q4J8X8, EC 4.2.1.20
  (1S,2R)-1-C-(indol-3-yl)glycerol 3-phosphate + L-serine = D-glyceraldehyde 3-phosphate + L-tryptophan + H2O [RHEA:10532]
  Function: The alpha subunit is responsible for the aldol cleavage of indoleglycerol phosphate to indole and glyceraldehyde 3-phosphate.
  Evidence for the pathway: by sequence model

Pathway: L-tryptophan biosynthesis (amino-acid biosynthesis) in Sulfolobus acidocaldarius (strain ATCC 33909 / DSM 639 / JCM 8929 / NBRC 15157 / NCIMB 11770).
